Pathway figure: Flavonol glycoside biosynthetic pathway in pear fruit
Paper: The MYB transcription factor PbMYB12b positively regulates flavonol biosynthesis in pear fruit. Rui Zhai, et al. BMC Plant Biol. 2019;19:85. PMC6385385, F1
Text mining of the figure suggests these Homo sapiens genes: LYST
